Pathway figure: Bioinformatic analysis of transcriptome data sets for aortae obtained from aged ApoE −/− mice fed a high‐fat diet revealed 50 overlapping genes that are enriched for ER stress‐ and UPR‐related pathways
Paper: Aging and Hypercholesterolemia Differentially Affect the Unfolded Protein Response in the Vasculature of ApoE −/− Mice. Yuxiang Zhou, et al. J Am Heart Assoc. 2021 Sep 21;10(18):e020441. PMC8649520, F1
Candidate Homo sapiens genes, from OCR of the figure and alias matching: HSPA5, TMEM33, PIK3R1, PTPN2, VAPB, EIF2AK2, BAX, BOK, APOE, MICE, XBP1

Caption: A, Two transcriptome data sets derived from studies on atherosclerosis were retrieved from the NCBI Gene Expression Omnibus database. One compares the gene expression profile of aortae from normal diet‐ and high fat diet–fed ApoE −/− mice (GSE18443), and the other (GSE10000) compares the gene expression profile of aortae between young and aged ApoE −/− mice. DEGs (adjusted P<0.05) in these 2 data sets were screened and compared with the overlapping DEGs, which were then subjected to Gene Ontology pathway analysis. The Venn diagram illustrates the overlay of DEGs (3115) between hypercholesterolemia (high‐fat diet vs normal diet) and aging (young vs old); 50 DEGs were enriched for ER stress, while 9 were associated with UPR‐related pathways. The overlapping upregulated or downregulated DEGs in these 2 groups are illustrated in the Venn diagram. B, List of overlapping UPR‐related genes in both aging and high fat diet–fed mice. DEGs indicates differentially expressed genes; ER, endoplasmic reticulum; and UPR, unfolded protein response.
